A lipid-related gene of Saccharomyces cerevisiae S288c (LIPID MAPS Proteome Database).

EC Number: 3.1.3.4
Catalytic Activity: A 1,2-diacylglycerol 3-phosphate + H(2)O = a 1,2-diacyl-sn-glycerol + phosphate. {ECO:0000269 PubMed:16467296, ECO:0000269 PubMed:17910939, ECO:0000269 PubMed:17971454}.
Cofactor: Name=Mg(2+); Xref=ChEBI:CHEBI:18420; Evidence={ECO:0000269 PubMed:16467296};
Enzyme Regulation: Phenylglyoxal and propranolol inhibit activity in dose-dependent manners with IC(50) values of 1.3 mM and 0.2 mM, respectively. {ECO:0000269 PubMed:17910939}.
Function: Mg(2+)-dependent phosphatidate (PA) phosphatase which catalyzes the dephosphorylation of PA to yield diacylglycerol. Required for de novo lipid synthesis and formation of lipid droplets. Controles transcription of phospholipid biosynthetic genes and nuclear structure by regulating the amount of membrane present at the nuclear envelope. Involved in plasmid maintenance, in respiration and in cell proliferation. {ECO:0000269 PubMed:15889145, ECO:0000269 PubMed:16467296, ECO:0000269 PubMed:16968695, ECO:0000269 PubMed:17910939, ECO:0000269 PubMed:17971454, ECO:0000269 PubMed:20876142, ECO:0000269 PubMed:21081492, ECO:0000269 PubMed:21422231, ECO:0000269 PubMed:8437575}.
Ptm: Phosphorylated by CDC28 at the onset of mitosis, and dephosphorylated by the NEM1-SPO7 complex. Phosphorylation regulates recruitment on promoters of lipid biosynthetic enzymes. {ECO:0000269 PubMed:15889145, ECO:0000269 PubMed:16968695, ECO:0000269 PubMed:17330950, ECO:0000269 PubMed:18407956, ECO:0000269 PubMed:19779198, ECO:0000269 PubMed:20876142, ECO:0000269 PubMed:21081492}.
Similarity: Belongs to the lipin family. {ECO:0000305}.
Subcellular Location: Cytoplasm. Nucleus membrane; Peripheral membrane protein. Endoplasmic reticulum membrane; Peripheral membrane protein.
KEGG pathways: Glycerolipid metabolism; Glycerophospholipid metabolism
BioCyc pathways: triacylglycerol biosynthesis
GO function: phosphatidate phosphatase activity (IDA); transcription regulatory region DNA binding (IDA)
GO process: aerobic respiration (IMP); dephosphorylation (IDA); lipid particle organization (IMP); phospholipid biosynthetic process (IMP); plasmid maintenance (IMP); regulation of transcription, DNA-templated (IEA); transcription, DNA-templated (IEA); triglyceride biosynthetic process (IMP); vacuole fusion, non-autophagic (IMP)
GO component: cytosol (IDA); endoplasmic reticulum (IEA); extrinsic component of membrane (IDA); nuclear membrane (IDA); vacuole (IDA)
Domains: HAD-like domain; LNS2, Lipin/Ned1/Smp2; Lipin, N-terminal

This is PAH1, phosphatidate phosphatase PAH1 (Saccharomyces cerevisiae S288c).